Organism: Bos taurus
Type: enzyme
EC: 3.4.21.34
General function: Involved in serine-type endopeptidase activity
Specific function: The enzyme cleaves Lys-Arg and Arg-Ser bonds. It activates, in a reciprocal reaction, factor XII after its binding to a negatively charged surface. It also releases bradykinin from HMW kininogen and may also play a role in the renin-angiotensin system by converting prorenin into renin (By similarity).

## Pathways
Coagulation (SMP0119377)

## Associated metabolites
Bradykinin

Protein: Plasma kallikrein (gene KLKB1, UniProt Q2KJ63, BMDBP01292)